Pathway figure: Oncogenic role of the AKT signaling pathway
Paper: The Role of AKT/mTOR Pathway in Stress Response to UV-Irradiation: Implication in Skin Carcinogenesis by Regulation of Apoptosis, Autophagy and Senescence. Elwira Strozyk, et al. Int J Mol Sci. 2013 Aug;14(8):15260-15285. PMC3759859, F2
Possible Homo sapiens genes, matched automatically to the figure's text: PDK1, PTEN, TSC2, TSC1, RHEB, MTOR, BAD, RICTOR, MDM2
Possible Mus musculus genes, matched automatically to the figure's text: Pdk1, ras, Pten, Tsc2, Tsc1, Rheb, Mtor, Bad, Rictor, Mdm2

Caption: Oncogenic role of the AKT signaling pathway. UV-triggered RTK or functional inactivation of PTEN leads to activation of AKT. Activated AKT signals to activate the anti-apoptotic transcription factor NFκB or inhibits pro-apoptotic molecules such as the transcription factor FOXO, Bad, or caspase 9. By activation of the p53 inhibitor MDM2, AKT antagonizes p53-mediated responses: i.e., cell cycle arrest and apoptosis induction. AKT forces cell cycle progression by blocking cell cycle control proteins p21 and p27, and via inhibition of GSK3 kinase stabilizes cyclins and drives cellular metabolism. AKT-mediated inhibition of TSC2 leads to activation of mTOR/Raptor (mTORC1), which controls protein synthesis and autophagy. Activated by a currently unknown mechanism mTOR/Rictor (mTORC2) mediates critical phosphorylation and activation of AKT.
